Siroheme biosynthesis in Alcanivorax borkumensis (strain ATCC 700651 / DSM 11573 / NCIMB 13689 / SK2)

Class: Porphyrin-containing compound metabolism

Sub-pathway: precorrin-2 from uroporphyrinogen III
Step 1 of 1: Siroheme synthase, gene cysG (ABO_1295), UniProt Q0VQ05, EC 2.1.1.107, 1.3.1.76, 4.99.1.4
  uroporphyrinogen III + 2 S-adenosyl-L-methionine = precorrin-2 + 2 S-adenosyl-L-homocysteine + H(+) [RHEA:32459]
  precorrin-2 + NAD(+) = sirohydrochlorin + NADH + 2 H(+) [RHEA:15613]
  siroheme + 2 H(+) = sirohydrochlorin + Fe(2+) [RHEA:24360]
  Evidence for the pathway: by sequence model

Sub-pathway: sirohydrochlorin from precorrin-2
Step 1 of 1: Siroheme synthase, gene cysG (ABO_1295), UniProt Q0VQ05, EC 2.1.1.107, 1.3.1.76, 4.99.1.4
  uroporphyrinogen III + 2 S-adenosyl-L-methionine = precorrin-2 + 2 S-adenosyl-L-homocysteine + H(+) [RHEA:32459]
  precorrin-2 + NAD(+) = sirohydrochlorin + NADH + 2 H(+) [RHEA:15613]
  siroheme + 2 H(+) = sirohydrochlorin + Fe(2+) [RHEA:24360]
  Function: Multifunctional enzyme that catalyzes the SAM-dependent methylations of uroporphyrinogen III at position C-2 and C-7 to form precorrin-2 via precorrin-1. Then it catalyzes the NAD-dependent ring dehydrogenation of precorrin-2 to yield sirohydrochlorin. Finally, it catalyzes the ferrochelation of sirohydrochlorin to yield siroheme.
  Evidence for the pathway: by sequence model

Sub-pathway: siroheme from sirohydrochlorin
Step 1 of 1: Siroheme synthase, gene cysG (ABO_1295), UniProt Q0VQ05, EC 2.1.1.107, 1.3.1.76, 4.99.1.4
  uroporphyrinogen III + 2 S-adenosyl-L-methionine = precorrin-2 + 2 S-adenosyl-L-homocysteine + H(+) [RHEA:32459]
  precorrin-2 + NAD(+) = sirohydrochlorin + NADH + 2 H(+) [RHEA:15613]
  siroheme + 2 H(+) = sirohydrochlorin + Fe(2+) [RHEA:24360]
  Evidence for the pathway: by sequence model
